Pathway figure: Oncogenic circular RNA circ_0007534 contributes to paclitaxel resistance in endometrial cancer by sponging miR-625 and promoting ZEB2 expression
Paper: Oncogenic circular RNA circ_0007534 contributes to paclitaxel resistance in endometrial cancer by sponging miR-625 and promoting ZEB2 expression. Hanjie Yi, et al. Front Oncol. 2022;12:985470. PMC9386306, F10
Candidate Homo sapiens genes, from OCR of the figure and alias matching: TWIST1, ZEB2, CDH1

Caption: Diagram showing how circ_0007534 promotes EMT and chemoresistance in endometrial cancer via the miR-625/ZEB2 pathway.
